# SPIN1
Organism: Homo sapiens
Identifier: Q9Y657
Protein name: Spindlin-1

Regulation collected from pathway and interaction resources:
AURKA (Aurora kinase A) activates SPIN1 [PhosphoSite, SIGNOR, iPTMnet; PMID 22258766]
Signalling regulators without a cited paper, each activates SPIN1: PRKG1 [KEGG]
AR (Androgen receptor) regulates transcription of SPIN1 [HTRIdb; PMID 20610535]
Phosphorylation at Ser109 by AURKA [PhosphoSite, SIGNOR; PMID 22258766]
Phosphorylation at Ser124 by AURKA [PhosphoSite, SIGNOR; PMID 22258766]
Binding partners, no direction known: PTN [HPRD, SPIKE; PMID 16169070, 16713569]

Intercellular roles and location: intracellular